2-(3'-methylthio)butylmalate hydroxymutase
KEGG reaction R08628

Equation
2-(4'-Methylthio)butylmalic acid <=> 3-(4'-Methylthio)butylmalic acid

Compounds
  2-(4'-Methylthio)butylmalic acid (C17218, C9H16O5S)
  3-(4'-Methylthio)butylmalic acid (C17219, C9H16O5S)

Substrate-product pairs
  2-(4'-Methylthio)butylmalic acid / 3-(4'-Methylthio)butylmalic acid (RC00497)

Pathways
  Glucosinolate biosynthesis (map00966)
  2-Oxocarboxylic acid metabolism (map01210)

Enzymes
  2-(omega-methylthio)alkylmalate dehydratase (EC 4.2.1.170)

Orthologs
  3-isopropylmalate/(R)-2-methylmalate dehydratase large subunit (leuC, IPMI-L, K01703): Arabidopsis IIL1; E. coli leuC
  3-isopropylmalate/methylthioalkylmalate dehydratase small subunit (MAM-IS, IPMI2, K21359): Arabidopsis IPMI2, IPMI1

Comment
  two-step reaction (similar to R10170, R03968+R04001)
